Organism: Homo sapiens
Category: Metabolite Pathway / Metabolic

## Description
Phosphatidylethanolamines (PE) are a class of phospholipids that incorporate a phosphoric acid headgroup into a diacylglycerol backbone. They are the second most abundant phospholipid in eukaryotic cell membranes, and contrary to phosphatidylcholine, it is concentrated with phosphatidylserine in the cell membrane's inner leaflet. In Homo sapiens, there exist two phosphatidylethanolamine biosynthesis pathways. In the visualization, all enzymes that are dark green in colour are membrane-localized. The first pathway synthesizes phosphatidylethanolamine from ethanolamine via the Kennedy pathway. First, the cytosol-localized enzyme choline/ethanolamine kinase catalyzes the conversion of choline into phosphocholine. Second, choline-phosphate cytidylyltransferase, localized to the endoplasmic reticulum membrane, catalyzes the conversion of phosphocholine to CDP-choline. Last, choline/ethanolaminephosphotransferase catalyzes phosphatidylcholine biosynthesis from CDP-choline. It requires either magnesium or manganese ions as cofactors. Phosphatidylethanolamine is also synthesized from phosphatidylserine at the mitochondrial inner membrane by phosphatidylserine decarboxylase. Phosphatidylserine, itself, is synthesized using a base-exchange reaction with phosphatidylcholine. This reaction is catalyzed by phosphatidylserine synthase which is located in the endoplasmic reticulum membrane.

## Proteins
Phosphatidylserine synthase 1 (PTDSS1, P48651); Phosphatidylserine decarboxylase proenzyme (PISD, Q9UG56); Ethanolamine-phosphate cytidylyltransferase (PCYT2, Q99447); Choline/ethanolaminephosphotransferase 1 (CEPT1, Q9Y6K0); Choline kinase alpha (CHKA, P35790)

## Metabolites
Adenosine diphosphate; Adenosine triphosphate; CDP-Ethanolamine; Carbon dioxide; Choline; Cytidine monophosphate; Cytidine triphosphate; DG(9D5/9D5/0:0); Ethanolamine; Hydrogen Ion; L-Serine; O-Phosphoethanolamine; PC(9D5/9D5); PE(9D5/9D5); PS(9D5/9D5); Pyrophosphate

## Reactions and transport
1. L-Serine + PC(9D5/9D5) => PS(9D5/9D5) + Choline; catalysed by Phosphatidylserine synthase 1 (PTDSS1); EC 2.7.8.-
2. PS(9D5/9D5) => PE(9D5/9D5) + Carbon dioxide; catalysed by Phosphatidylserine decarboxylase proenzyme (PISD)
3. Ethanolamine + Adenosine triphosphate => Adenosine diphosphate + Hydrogen Ion + O-Phosphoethanolamine; catalysed by Choline kinase alpha (CHKA); EC 2.7.1.82
4. Cytidine triphosphate + O-Phosphoethanolamine => CDP-Ethanolamine + Pyrophosphate; catalysed by Ethanolamine-phosphate cytidylyltransferase (PCYT2); EC 2.7.7.14
5. CDP-Ethanolamine + DG(9D5/9D5/0:0) => Cytidine monophosphate + PE(9D5/9D5); catalysed by Choline/ethanolaminephosphotransferase 1 (CEPT1)

## Linked pathways
Phosphatidylcholine Biosynthesis via PC(9D5/9D5)

## References
PMID 22791820, PMID 10893425, PMID 19915674, PMID 1618328, PMID 16554811, PMID 15489334, PMID 9083101, PMID 14702039

Pathway: Phosphatidylethanolamine Biosynthesis PE(9D5/9D5) (SMP0030362, PW031244)